shha (ZFIN:ZDB-GENE-980526-166)
Organism: Danio rerio
Type: Gene Ontology causal activity model

Annotated activities:
- shha acts causally upstream of or within embryonic viscerocranium morphogenesis [genetic interaction: PMID 16481351]
- shha acts causally upstream of or within neural plate morphogenesis [mutant phenotype: PMID 16502420]
- shha acts causally upstream of or within oligodendrocyte progenitor proliferation [mutant phenotype: PMID 23345245]
- shha acts causally upstream of or within determination of left/right symmetry [direct assay: PMID 9334285]
- shha acts causally upstream of or within post-embryonic foregut morphogenesis [mutant phenotype: PMID 12618131]
- shha acts causally upstream of or within heart development [mutant phenotype: PMID 28513431]
- shha acts causally upstream of or within camera-type eye development [direct assay: PMID 15728669]
- shha acts causally upstream of or within pancreas development [direct assay: PMID 11553330]
- shha acts causally upstream of or within somitogenesis [genetic interaction: PMID 18326814]
- shha acts causally upstream of or within caudal fin morphogenesis [mutant phenotype: PMID 17597528]
- shha acts causally upstream of or within smoothened signaling pathway [genetic interaction: PMID 16626681]
- shha acts causally upstream of or within muscle organ development [mutant phenotype: PMID 17046741]
- shha acts causally upstream of or within glial cell differentiation [mutant phenotype: PMID 15253932]
- shha acts causally upstream of or within pronephros development [mutant phenotype: PMID 10885753]
- shha acts causally upstream of or within dorsal/ventral pattern formation [mutant phenotype: PMID 15539490]
- shha acts causally upstream of or within oligodendrocyte differentiation [mutant phenotype: PMID 23345245]
- shha acts causally upstream of or within embryonic neurocranium morphogenesis [genetic interaction: PMID 16049113]
- shha acts causally upstream of or within embryonic camera-type eye development [mutant phenotype: PMID 15857917]
- shha acts causally upstream of or within pectoral fin development [mutant phenotype: PMID 10976049]
- shha acts causally upstream of or within heart looping [direct assay: PMID 9334285]
- shha acts causally upstream of or within endocardial cell differentiation [genetic interaction: PMID 22119054]
- shha acts causally upstream of or within negative regulation of cell population proliferation [mutant phenotype: PMID 15891769]
- shha acts causally upstream of or within regulation of cardiac muscle tissue regeneration [mutant phenotype: PMID 28513431]
- shha acts causally upstream of or within glomerulus development [mutant phenotype: PMID 10885753]
- shha acts causally upstream of or within muscle cell fate specification [mutant phenotype: PMID 10642786]
- shha acts causally upstream of or within regulation of BMP signaling pathway (part of heart jogging) [direct assay: PMID 9334285]
- shha acts causally upstream of or within endocrine pancreas development [direct assay: PMID 11900460]
- shha acts causally upstream of or within skeletal muscle fiber development [direct assay: PMID 17699609]
- shha acts causally upstream of or within striated muscle cell development [mutant phenotype: PMID 11428131]
- shha acts causally upstream of or within neuron fate commitment [genetic interaction: PMID 15539490]
- shha acts causally upstream of or within adenohypophysis development [direct assay: PMID 12606279]
- shha acts causally upstream of or within neuron differentiation [mutant phenotype: PMID 12843251]
- shha acts causally upstream of or within axon guidance [mutant phenotype: PMID 19846707]
- shha acts causally upstream of or within gliogenesis [genetic interaction: PMID 15539490]
- shha acts causally upstream of or within floor plate development [mutant phenotype: PMID 10694427]
- shha acts causally upstream of or within brain development [mutant phenotype: PMID 12843251]
- shha acts causally upstream of or within nervous system development [mutant phenotype: PMID 13129844]
- shha acts causally upstream of or within cardioblast differentiation [mutant phenotype: PMID 18842815]
- shha acts causally upstream of or within eye photoreceptor cell development [mutant phenotype: PMID 15891769]
- shha acts causally upstream of or within embryonic digestive tract morphogenesis [mutant phenotype: PMID 19123126]
- shha acts causally upstream of or within habenula development [mutant phenotype: PMID 27387288]
- shha acts causally upstream of or within anterior/posterior pattern specification [mutant phenotype: PMID 10518498]
- shha acts causally upstream of or within forebrain development [mutant phenotype: PMID 16452095]
- shha acts causally upstream of or within hindbrain development [mutant phenotype: PMID 15281067]
- shha acts causally upstream of or within blood circulation [mutant phenotype: PMID 9007249]
- shha acts causally upstream of or within regulation of cartilage development [genetic interaction: PMID 22185793]
- shha acts causally upstream of or within spinal cord motor neuron cell fate specification [mutant phenotype: PMID 9242415]
- shha acts causally upstream of or within floor plate formation [mutant phenotype: PMID 10694427]
- shha acts causally upstream of or within cell fate specification [mutant phenotype: PMID 15229178]
- shha acts causally upstream of or within photoreceptor cell maintenance [mutant phenotype: PMID 18502998]
- shha acts causally upstream of or within regulation of vascular endothelial growth factor receptor signaling pathway [mutant phenotype: PMID 12110173]
- shha acts causally upstream of or within swim bladder morphogenesis [mutant phenotype: PMID 19422819]
- shha acts causally upstream of or within midbrain-hindbrain boundary development [mutant phenotype: PMID 28493069]
- shha acts causally upstream of or within diencephalon development [genetic interaction: PMID 18358464]
- shha acts causally upstream of or within central nervous system development [mutant phenotype: PMID 13129844]
- shha acts causally upstream of or within odontogenesis [mutant phenotype: PMID 21118524]
- shha acts causally upstream of or within inner ear development [genetic interaction: PMID 12588855]